MNXR181912: aldehyde dehydrogenase [NAD(P)+]

Reaction: NADH + (11Z, 13Z)-icosa-11,13-dienoate = levopimaradienal + NAD(+) + H2O
Not balanced or not checked.
Compounds:
- NADH (MNXM10; chebi:57945), C21H27N7O14P2, charge -2, SMILES NC(=O)C1=CN([C@@H]2O[C@H](COP(=O)([O-])OP(=O)([O-])OC[C@H]3O[C@@H](N4C=NC5=C4N=CN=C5N)[C@H](O)[C@@H]3O)[C@@H](O)[C@H]2O)C=CC1
- (11Z, 13Z)-icosa-11,13-dienoate (MNXM40789; metacycM:CPD-9792), C20H35O2, charge -1, SMILES CCCCCC/C=C\C=C/CCCCCCCCCC(=O)[O-]
- levopimaradienal (MNXM734867; metacycM:CPD-8707), C20H30O, charge 0, SMILES CC(C)C1=CC[C@H]2C(=C1)CCC1[C@]2(C)CCC[C@@]1(C)C=O
- NAD(+) (MNXM8; chebi:57540), C21H26N7O14P2, charge -1, SMILES NC(=O)C1=CC=C[N+]([C@@H]2O[C@H](COP(=O)([O-])OP(=O)([O-])OC[C@H]3O[C@@H](N4C=NC5=C4N=CN=C5N)[C@H](O)[C@@H]3O)[C@@H](O)[C@H]2O)=C1
- H2O (WATER; mnx:WATER), H2O, charge 0, SMILES [H]O[H]
EC numbers: 1.2.1.5 (aldehyde dehydrogenase [NAD(P)(+)])

The same reaction in each source database:
- ModelSEED rxn36602 (aldehyde dehydrogenase [NAD(P)+]; ALDEHYDE-DEHYDROGENASE-NADORNOP+-RXN.c.metaexp.CPD-8707_CPD-9792_NAD_NADH; ALDH; aldehyde:NAD(P)+ oxidoreductase): H2O + NAD + 4 H+ + levopimaradienal = NADH + 11Z, 13Z-eicosadienoate
